Text mining of the figure suggests these Homo sapiens genes: MAEA, GJB6, ATP8A2, TNK2, F11, PTCRA, RB1, PTBP1

Caption: Integrated metabolic and evolutionary engineering of Clostridium cellulovorans DSM 743B for n-butanol production from AECC by CBP. A CoA-dependent acetone-butanol-ethanol (ABE) pathway composed of adhE1 and ctfA-ctfB-adc (red font) from C. acetobutylicum ATCC 824 was constructed in C. cellulovorans. In parallel, C. cellulovorans was grown in medium with a serial enrichment of n-butanol to evolve and reinforce its butanol tolerance. To maximize butanol production, metabolic and evolutionary engineering were combined, using the evolved strain as a host for metabolic engineering.
Paper: Improved n-Butanol Production from Clostridium cellulovorans by Integrated Metabolic and Evolutionary Engineering. Zhiqiang Wen, et al. Appl Environ Microbiol. 2019 Apr 1;85(7):e02560-18. PMC6585503, F1
Pathway figure: Integrated metabolic and evolutionary engineering of Clostridium cellulovorans DSM 743B for n-butanol production from AECC by CBP
